MNXR114438: reaction in the MetaNetX namespace

Reaction: dTDP-3-amino-4-oxo-2,3,6-trideoxy-L-allose (MNXM164741) = dTDP-L-ristosamine (MNXM8571)
Not balanced or not checked.
Compounds:
- dTDP-3-amino-4-oxo-2,3,6-trideoxy-L-allose (MNXM164741; chebi:192478), C16H25N3O13P2, charge 0, SMILES CC1=CN([C@H]2C[C@H](O)[C@@H](COP(=O)(O)OP(=O)(O)O[C@@H]3C[C@@H](N)C(=O)[C@H](C)O3)O2)C(=O)NC1=O
- dTDP-L-ristosamine (MNXM8571; chebi:81495), C16H27N3O13P2, charge 0, SMILES CC1=CN([C@H]2C[C@H](O)[C@@H](COP(=O)(O)OP(=O)(O)O[C@@H]3C[C@@H](N)[C@@H](O)[C@H](C)O3)O2)C(=O)NC1=O

The same reaction in each source database:
- KEGG R11139: dTDP-3-amino-4-oxo-2,3,6-trideoxy-L-allose <=> dTDP-L-ristosamine
